Organism: Pseudomonas aeruginosa PAO1
Location: Cytoplasmic
General function: positive regulation of secondary metabolite biosynthetic process, negative regulation of single-species biofilm formation on inanimate substrate, positive regulation of protein secretion, positive regulation of proteolysis, regulation of transcription, DNA-templated
Specific function: sequence-specific DNA binding transcription factor activity

Gene Ontology
Function: sequence-specific DNA binding transcription factor activity
Process: positive regulation of secondary metabolite biosynthetic process; negative regulation of single-species biofilm formation on inanimate substrate; positive regulation of protein secretion; positive regulation of proteolysis; regulation of transcription, DNA-templated

Protein: transcriptional regulator AmpR (ampR, PA4109)